Reaction: N(4)-(alpha-D-Man-(1->2)-alpha-D-Man-(1->2)-alpha-D-Man-(1->3)-[alpha-D-Man-(1->3)-[alpha-D-Man-(1->2)-alpha-D-Man-(1->6)]-alpha-D-Man-(1->6)]-beta-D-Man-(1->4)-beta-D-GlcNAc-(1->4)-beta-D-GlcNAc)-L-asparaginyl-[protein] (N-glucan mannose isomer 8A1,2,3B1,3) + 3 H2O = N(4)-(alpha-D-Man-(1->3)-[alpha-D-Man-(1->3)-[alpha-D-Man-(1->6)]-alpha-D-Man-(1->6)]-beta-D-Man-(1->4)-beta-D-GlcNAc-(1->4)-beta-D-GlcNAc)-L-asparaginyl-[protein] (N-glucan mannose isomer 5A1,2) + 3 beta-D-mannose
Not balanced or not checked.

The same reaction in each source database:
- Rhea: N(4)-(alpha-D-Man-(1->2)-alpha-D-Man-(1->2)-alpha-D-Man-(1->3)-[alpha-D-Man-(1->3)-[alpha-D-Man-(1->2)-alpha-D-Man-(1->6)]-alpha-D-Man-(1->6)]-beta-D-Man-(1->4)-beta-D-GlcNAc-(1->4)-beta-D-GlcNAc)-L-asparaginyl-[protein] (N-glucan mannose isomer 8A1,2,3B1,3) + 3 H2O = N(4)-(alpha-D-Man-(1->3)-[alpha-D-Man-(1->3)-[alpha-D-Man-(1->6)]-alpha-D-Man-(1->6)]-beta-D-Man-(1->4)-beta-D-GlcNAc-(1->4)-beta-D-GlcNAc)-L-asparaginyl-[protein] (N-glucan mannose isomer 5A1,2) + 3 beta-D-mannose

Names: mannosyl-oligosaccharide 1,2-alpha-mannosidase
EC numbers: 3.2.1.113 (mannosyl-oligosaccharide 1,2-alpha-mannosidase)
Source identifiers: Rhea 56028
MetaNetX MNXR170625
